MNXR146318: Ribonucleoside-diphosphate reductase (ADP) (glutaredoxin)

Reaction: ADP + Glutaredoxin (reduced) = Glutaredoxin (oxidized) + dADP + H2O
Mass and charge balanced.
Compounds:
- ADP (MNXM40333; chebi:456216), C10H12N5O10P2, charge -3, SMILES NC1=NC=NC2=C1N=CN2[C@@H]1O[C@H](COP(=O)([O-])OP(=O)([O-])[O-])[C@@H](O)[C@H]1O
- Glutaredoxin (reduced) (MNXM741333; biggM:grxrd), C6H9NO2S2*2, charge 0, SMILES [*]C(=O)C(CS)NC(=O)C([*])CS
- Glutaredoxin (oxidized) (MNXM729075; biggM:grxox), C6H7NO2S2*2, charge 0, SMILES [*]C(=O)C1CSSCC([*])C(=O)N1
- dADP (MNXM735047; chebi:57667), C10H12N5O9P2, charge -3, SMILES NC1=NC=NC2=C1N=CN2[C@H]1C[C@H](O)[C@@H](COP(=O)([O-])OP(=O)([O-])[O-])O1
- H2O (WATER; mnx:WATER), H2O, charge 0, SMILES [H]O[H]

The same reaction in each source database:
- BiGG RNDR1b (Ribonucleoside-diphosphate reductase (ADP) (glutaredoxin)): DADP C10H12N5O9P2 + Glutaredoxin (oxidized) + H2O H2O = ADP C10H12N5O10P2 + Glutaredoxin (reduced)
